# MYCBP2+SKP1
Organism: Homo sapiens
Identifier: complex of O75592_P63208

Regulation collected from pathway and interaction resources:
FBXO45 (F-box/SPRY domain-containing protein 1) activates MYCBP2+SKP1 [SIGNOR; PMID 24992930]

Intercellular roles and location: intracellular